Caption: Nanozymes mimicking laccases for biomass degradation. A) Schematic illustration of the multispin‐state characteristics of natural laccase multicopper centers and a 2D copper‐based MOF COHBLO with optimal laccase‐like activity. Reproduced with permission [56]. Copyright 2025, Wiley‐VCH GmbH. B) Synthesis and morphological characterization of Ce‐PZDC and Pd@Ce‐PZDC nanozymes. C) Schematic illustration of the lignin depolymerization pathway catalyzed by Pd@Ce‐PZDC. B and C Reproduced with permission [57]. Copyright 2025, American Chemical Society
Paper: Nanozymes for Energy and Environmental Sustainability. Xiaoqi Li, et al. Adv Sci (Weinh). 2026 Mar;13(18). PMC13042485, F4
Pathway figure: Nanozymes mimicking laccases for biomass degradation
